LILRB1
Type: protein
Organism: Homo sapiens
Identifier: Q8NHL6
Protein name: Leukocyte immunoglobulin-like receptor subfamily B member 1

Curated causal relations that act on it:
1. HLA-G (HLA class I histocompatibility antigen, alpha chain G) up-regulates LILRB1 by binding.
  Evidence (PMID 15718280; Homo sapiens): Hla-g binds a limited repertoire of peptides and interacts with the inhibitory leukocyte ig-like receptors lir-1 and lir-2
2. sirolimus (chemical) represses the expression of LILRB1 (indirect).
  Evidence (PMID 18652845; Homo sapiens): Although RAPA downregulated ILT2, ILT3 and ILT4 expression in DC, the inhibition of T cell proliferation by RAPA-treated DC is predominantly due to the reduction of CD40, CD80 and CD86 expression rather than the propensity to generate FoxP3 expressing regulatory cells.
3. MARCHF9 (E3 ubiquitin-protein ligase MARCHF9) destabilizes LILRB1 by ubiquitination.
  Evidence (PMID 19457934; Homo sapiens, B-lymphocyte cell line): MARCH9, a member of the RING-CH family of transmembrane E3 ubiquitin ligases, down-regulates CD4, major histocompatibility complex-I (MHC), and ICAM-1 in lymphoid cells. To identify novel MARCH9 substrates, we used high throughput flow cytometry and quantitative mass spectrometry by stable isotope labeling by amino acids in cell culture (SILAC) to determine the differential expression of plasma membrane proteins in a MARCH9-expressing B cell line. This combined approach identified 13 potential new MARCH9 targets.